Glycine and Serine Metabolism in an organism that the file does not name
Subsystem of Published model iPP668, a genome-scale metabolic model of an organism that the file does not name. It holds 9 reactions.
The model file names no subsystems; reactions are grouped by the subsystem or pathway that their identifiers have in BiGG, VMH, KEGG or MetaCyc, so a group may be only a fragment of its pathway.

1. Alanine glyoxylate aminotransferase  irreversible (AGTi), EC 2.6.1.44
   ala-L + glx -> gly + pyr  (cytoplasm)

2. Glycine hydroxymethyltransferase, reversible (GHMT2r), EC 2.1.2.1
   ser-L + thf <-> gly + h2o + mlthf  (cytoplasm)

3. Glycine cleavage system  mitochondrial (GLYCLm), EC 1.4.4.2, 1.8.1.4, 2.1.2.10
   gly + nad + thf -> co2 + mlthf + nadh + nh4  (mitochondria)

4. Homoserine dehydrogenase  NADH   irreversible (HSDxi), EC 1.1.1.3
   aspsa + h + nadh -> hom-L + nad  (cytoplasm)

5. Phosphoglycerate dehydrogenase (PGCD), EC 1.1.1.95
   3pg + nad -> 3php + h + nadh  (cytoplasm)

6. Phosphoserine transaminase (PSERT), EC 2.6.1.52
   3php + glu-L -> akg + pser-L  (cytoplasm)

7. Phosphoserine phosphatase (L-serine) (PSP_L), EC 3.1.3.3
   h2o + pser-L -> pi + ser-L  (cytoplasm)

8. L-serine dehydrogenase (LSERDHr), EC 1.1.1.276
   nadp + ser-L <-> 2amsa + h + nadph  (cytoplasm)

9. L-serine deaminase (SERD_L), EC 4.3.1.15, 4.3.1.17, 4.3.1.19
   ser-L -> nh4 + pyr  (cytoplasm)